Organism: Escherichia coli K-12 MG1655
Source: RegulonDB 14.5
Location: 1443051-1446206, forward strand
Promoter sequences: the transcription start is the capital letter

Genes in order:
1. ydbH (b1381): putative intermembrane phospholipid transport protein YdbH
2. ynbE (b1382): putative intermembrane phospholipid transport lipoprotein YnbE
3. ydbL (b1383): DUF1318 domain-containing protein YdbL

Transcription units:
- ydbH, ynbE, ydbL. Weak evidence.

Operon: ydbH-ynbE-ydbL
